lead oxide
Rattus norvegicus, Comparative Toxicogenomics Database, MeSH C047365

Lead oxide results in increased activity of protein:
- Ggt1 (PMID 28212817)

Lead oxide results in decreased expression of protein:
- Lhb (PMID 28212817)

Interactions in context:
- [cupric oxide co-treated with lead oxide co-treated with Zinc Oxide] results in decreased expression of ALB protein (PMID 28212817)
- [cupric oxide co-treated with lead oxide co-treated with Zinc Oxide] results in increased activity of GGT1 protein (PMID 28212817)
- [cupric oxide co-treated with lead oxide] results in increased activity of GGT1 protein (PMID 28212817)
- [lead oxide co-treated with Zinc Oxide] results in increased activity of GGT1 protein (PMID 28212817)
- [cupric oxide co-treated with lead oxide] results in increased expression of PRL protein (PMID 28212817)

Effects on cell and tissue processes:
- [cupric oxide co-treated with lead oxide co-treated with Zinc Oxide] results in increased amylase activity, in Lung (PMID 28212817)
- [lead oxide co-treated with Zinc Oxide] results in increased amylase activity, in Lung (PMID 28212817)
- [cupric oxide co-treated with lead oxide co-treated with Zinc Oxide] results in increased cell migration, in Lung, Neutrophils (PMID 28212817)
- [cupric oxide co-treated with lead oxide co-treated with Zinc Oxide] results in increased cell migration, in Lung, Macrophages (PMID 28212817)
- [cupric oxide co-treated with lead oxide] results in increased cell migration, in Lung, Neutrophils (PMID 28212817)
- [lead oxide co-treated with Zinc Oxide] results in increased cell migration, in Lung, Neutrophils (PMID 28212817)
- lead oxide results in increased cell migration, in Lung, Neutrophils (PMID 28212817)
- [cupric oxide co-treated with lead oxide co-treated with Zinc Oxide] results in increased positive regulation of urine volume (PMID 28212817)
- [cupric oxide co-treated with lead oxide] results in increased positive regulation of urine volume (PMID 28212817)
- [lead oxide co-treated with Zinc Oxide] results in increased positive regulation of urine volume (PMID 28212817)
- [cupric oxide co-treated with lead oxide co-treated with Zinc Oxide] results in increased succinate dehydrogenase activity, in Lung (PMID 28212817)
- [cupric oxide co-treated with lead oxide] results in increased succinate dehydrogenase activity, in Lung (PMID 28212817)
- [lead oxide co-treated with Zinc Oxide] results in increased succinate dehydrogenase activity, in Lung (PMID 28212817)
- lead oxide results in increased succinate dehydrogenase activity, in Lung (PMID 28212817)
